Regulon: phoP regulon
Organism: Mycobacterium tuberculosis H37Rv
Source: CoryneRegNet 7
Regulator gene: Rv0757, two component system response transcriptional positive regulator PhoP

Activated targets (22):
- nirB (Rv0252), nitrite reductase large subunit NirB: experimental (Minch et al. 2015), PMID 25581030
- phoY2 (Rv0821c), phosphate-transport system transcriptional regulator PhoY2: experimental (Minch et al. 2015), PMID 25581030
- Rv1184c, hypothetical protein: experimental (Minch et al. 2015), PMID 25581030
- Rv1519, hypothetical protein: experimental (Minch et al. 2015), PMID 25581030
Operon starting at Rv2133c
  - Rv2136c, undecaprenyl-diphosphatase: experimental (Minch et al. 2015), PMID 25581030
- Rv2331, hypothetical protein: experimental (Minch et al. 2015), PMID 25581030
- Rv2331A, hypothetical protein: experimental (Minch et al. 2015), PMID 25581030
Operon starting at Rv2389c
  - sirA (Rv2391), sulfite reductase: experimental (Minch et al. 2015), PMID 25581030
  - Rv2390c, hypothetical protein: experimental (Minch et al. 2015), PMID 25581030
- fadD9 (Rv2590), fatty-acid--CoA ligase FadD9: experimental (Minch et al. 2015), PMID 25581030
- lppW (Rv2905), lipoprotein LppW: experimental (Minch et al. 2015), PMID 25581030
- phoP (Rv0757), two component system response transcriptional positive regulator PhoP: site ATTGTGTAATTCCT, experimental (Minch et al. 2015), PMID 25581030
- Rv0789c, hypothetical protein: experimental (Minch et al. 2015), PMID 25581030
- pks3 (Rv1180), polyketide beta-ketoacyl synthase: experimental (Minch et al. 2015), PMID 25581030
- rfe (Rv1302), decaprenyl-phosphate N-acetylglucosaminephosphotransferase: experimental (Minch et al. 2015), PMID 25581030
Operon starting at Rv1515c
  - Rv1517, hypothetical protein: experimental (Minch et al. 2015), PMID 25581030
- metH (Rv2124c), methionine synthase: experimental (Minch et al. 2015), PMID 25581030
- apt (Rv2584c), adenine phosphoribosyltransferase: site CTGTCAATTACCT, experimental (Minch et al. 2015), PMID 25581030
- Rv2779c, Lrp/AsnC family transcriptional regulator: experimental (Minch et al. 2015), PMID 25581030
- Rv3197, ABC transporter ATP-binding protein: experimental (Minch et al. 2015), PMID 25581030
- Rv3767c, S-adenosylmethionine-dependent methyltransferase: experimental (Minch et al. 2015), PMID 25581030
- pks2 (Rv3825c), phthioceranic/hydroxyphthioceranic acid synthase: experimental (Minch et al. 2015), PMID 25581030

Repressed targets (15):
Operon starting at Rv1102c
  - mazE3 (Rv1103c), antitoxin MazE3: experimental (Minch et al. 2015), PMID 25581030
Operon starting at Rv2287
  - Rv2288, hypothetical protein: experimental (Minch et al. 2015), PMID 25581030
- Rv2633c, hypothetical protein: experimental (Minch et al. 2015), PMID 25581030
Operon starting at Rv3492c
  - yrbE4A (Rv3501c), integral membrane protein: site CAACAAGTTCCCT, experimental (Minch et al. 2015), PMID 25581030
- Rv3768, hypothetical protein: experimental (Minch et al. 2015), PMID 25581030
- yrbE1A (Rv0167), membrane protein: experimental (Minch et al. 2015), PMID 25581030
- mazF3 (Rv1102c), mRNA interferase MazF3: experimental (Minch et al. 2015), PMID 25581030
- fabD (Rv2243), malonyl CoA-acyl carrier protein transacylase: experimental (Minch et al. 2015), PMID 25581030
- cdh (Rv2289), CDP-diacylglycerol pyrophosphatase: experimental (Minch et al. 2015), PMID 25581030
- PE_PGRS39 (Rv2340c), PE-PGRS family protein PE_PGRS39: experimental (Minch et al. 2015), PMID 25581030
- cfp2 (Rv2376c), low molecular weight antigen MTB12: site ACAGTGAGTTCTC, experimental (Minch et al. 2015), PMID 25581030
- ppiB (Rv2582), peptidyl-prolyl cis-trans isomerase B: experimental (Minch et al. 2015), PMID 25581030
- Rv3312A, pilin: site TCAGCAAGT, experimental (Minch et al. 2015), PMID 25581030
- Rv3750c, excisionase: experimental (Minch et al. 2015), PMID 25581030
- Rv3779, transmembrane protein: experimental (Minch et al. 2015), PMID 25581030
